Pathway figure: Surface-Immobilized Photoinitiators for Light Induced Polymerization and Coupling Reactions
Paper: Surface-Immobilized Photoinitiators for Light Induced Polymerization and Coupling Reactions. Matthias Mueller, et al. Polymers (Basel). 2022 Feb;14(3):608. PMC8839765, SF6

Caption: Synthesis pathway towards silica nanoparticles modified with eosin (red). A phase transfer catalyst (tetrabutylammonium bromide; TBAB) was used.
